Pathway figure: CRISPR and KRAS: a match yet to be made
Paper: CRISPR and KRAS: a match yet to be made. Guzide Bender, et al. J Biomed Sci. 2021;28:77. PMC8591907, F2

Caption: Involvement of driver mutations in the progression of lung cancer pathogenesis. An oncogenic Kras mutation is the initiator of tumorigenic progression in lung cancer, causing hyperplasia developing into adenoma. Mutations in p53 and RB contribute to carcinogenic switching of the tissue. Further amplification of MAPK signalling pathway elements, as well as amplifications in the EGFR gene result in metastasis to distant organs. (Darkening of the colours in the cells indicate progression of cancer stage.) (Adapted from Gazdar et al. 2008 and 2016 Feldser Laboratory [, ]) (Figure generated using SMART Servier Medical Art tools—https://smart.servier.com/.)
